Relations of Homo sapiens SELENOI in Recon X, through Pathway Commons
Pathway Commons derived these pairs by rule from the database's reactions. Any PMIDs belong to those reactions, and may not test the pair.

SELENOI catalyses a step that follows the step catalysed by CMPK1 [PMID 10191259, 10462544, 11912132, 12221122]; DGKA; DGKB; DGKD; DGKG; DGKH; DGKI; DGKQ; DGKZ; LPL [PMID 1969408, 17132865]; MOGAT1; MOGAT2; PCYT1A; PCYT1B; PCYT2 [PMID 9083101, 10191259, 10893425, 12216837, 12221122, 17132865 and 1 more]; PLCB3 [PMID 1644792, 2167438, 7607669, 7612006, 7633416, 7789993 and 17 more]; PLCB4 [PMID 1644792, 2167438, 7607669, 7612006, 7633416, 7789993 and 17 more]; PLCD1 [PMID 1644792, 2167438, 7607669, 7612006, 7633416, 7789993 and 18 more]; PLCD3 [PMID 1644792, 2167438, 7607669, 7612006, 7633416, 7789993 and 17 more]; PLCD4 [PMID 1644792, 2167438, 7607669, 7612006, 7633416, 7789993 and 22 more]; PLCE1 [PMID 1644792, 2167438, 7607669, 7612006, 7633416, 7789993 and 17 more]; PLCG1 [PMID 1644792, 2167438, 7607669, 7612006, 7633416, 7789993 and 17 more]; PLCG2 [PMID 1644792, 2167438, 7607669, 7612006, 7633416, 7789993 and 19 more]; PLCH1 [PMID 1644792, 2167438, 7607669, 7612006, 7633416, 7789993 and 17 more]; PLCH2 [PMID 1644792, 2167438, 7607669, 7612006, 7633416, 7789993 and 17 more].
SELENOI catalyses a step that follows the step catalysed by PLCL1 [PMID 1644792, 2167438, 7607669, 7612006, 7633416, 7789993 and 16 more]; PLCXD2 [PMID 1644792, 2167438, 7607669, 7612006, 7633416, 7789993 and 16 more]; PLCZ1 [PMID 1644792, 2167438, 7607669, 7612006, 7633416, 7789993 and 17 more]; PLPP1 [PMID 17132865]; PLPP2 [PMID 17132865]; PLPP3 [PMID 17132865]; SGMS1 [PMID 14685263, 17132865, 17449912].
SELENOI catalyses a step that precedes the step catalysed by ABCB4 [PMID 7912658, 11826283]; AK5 [PMID 10215863]; ATP10A [PMID 10198212, 10856717, 11353404]; ATP8A1 [PMID 10198212, 10856717, 11353404]; CDIPT [PMID 2425833]; CMPK1 [PMID 10191259, 10462544, 11912132, 12221122, 17132865]; HMGCR [PMID 9923963, 11306702]; LRAT [PMID 1503811, 14596594, 15474300]; NT5C3A [PMID 11795870]; PIGF [PMID 8463218, 10191259, 10781593, 10893425, 12216837, 12221122 and 3 more]; PIGG [PMID 10191259, 12221122, 15208306, 15632136]; PIGN [PMID 10069808, 10191259, 10574991, 10893425, 11159918, 12216837 and 2 more]; PIGO [PMID 8463218, 10191259, 10781593, 10893425, 12216837, 12221122 and 3 more]; PLA2G2A [PMID 2925633, 9272153, 9417066, 10092647, 10191259, 10336645 and 12 more]; PLD2 [PMID 9395408, 9582313]; PTDSS1; PTDSS2 [PMID 9642289, 10191259, 10893425, 12216837, 12221122, 17132865 and 1 more]; SGMS1 [PMID 14685263]; SLC35A1 [PMID 9010752, 9644260, 12759756].
SELENOI controls consumption of 1,2-diacyl-sn-glycerol [PMID 10191259, 10893425, 12216837, 12221122, 17132865]; CDP-choline; CDP-ethanolamine(1-) [PMID 10191259, 10893425, 12216837, 12221122, 17132865]; cytidine 5'-monophosphate(2-) [PMID 10191259, 12221122]; diglyceride; phosphatidylethanolamine [PMID 10191259, 12221122].
SELENOI controls production of 1,2-diacyl-sn-glycero-3-phosphocholine(1+); 1,2-diacyl-sn-glycerol [PMID 10191259, 12221122]; CDP-ethanolamine(1-) [PMID 10191259, 12221122]; cytidine 5'-monophosphate(2-) [PMID 10191259, 10893425, 12216837, 12221122, 17132865]; phosphatidylethanolamine [PMID 10191259, 12221122, 17132865].